Organism: Podospora anserina (strain S / ATCC MYA-4624 / DSM 980 / FGSC 10383) (Pleurage anserina)

Sub-pathway: L-ornithine and N-acetyl-L-glutamate from L-glutamate and N(2)-acetyl-L-ornithine (cyclic)
Step 1 of 1: Arginine biosynthesis bifunctional protein ArgJ, mitochondrial, gene Pa_2_2830, UniProt B2B4X6, EC 2.3.1.35, 2.3.1.1
  N(2)-acetyl-L-ornithine + L-glutamate = N-acetyl-L-glutamate + L-ornithine [RHEA:15349]
  L-glutamate + acetyl-CoA = N-acetyl-L-glutamate + CoA + H(+) [RHEA:24292]
  Location: Mitochondrion matrix
  Evidence for the pathway: by sequence model

Sub-pathway: N(2)-acetyl-L-ornithine from L-glutamate
Step 1 of 4: Amino-acid acetyltransferase, mitochondrial, gene ARG2 (Pa_6_3620), UniProt B2B2C5, EC 2.3.1.1
  L-glutamate + acetyl-CoA = N-acetyl-L-glutamate + CoA + H(+) [RHEA:24292]
  Location: Mitochondrion
  Function: N-acetylglutamate synthase involved in arginine biosynthesis.
Step 1 of 4: Arginine biosynthesis bifunctional protein ArgJ, mitochondrial, gene Pa_2_2830, UniProt B2B4X6, EC 2.3.1.35, 2.3.1.1
  N(2)-acetyl-L-ornithine + L-glutamate = N-acetyl-L-glutamate + L-ornithine [RHEA:15349]
  L-glutamate + acetyl-CoA = N-acetyl-L-glutamate + CoA + H(+) [RHEA:24292]
  Location: Mitochondrion matrix
  Function: Catalyzes two activities which are involved in the cyclic version of arginine biosynthesis: the synthesis of acetylglutamate from glutamate and acetyl-CoA, and of ornithine by transacetylation between acetylornithine and glutamate.
  Evidence for the pathway: by sequence model

Pathway: L-arginine biosynthesis (amino-acid biosynthesis) in Podospora anserina (strain S / ATCC MYA-4624 / DSM 980 / FGSC 10383) (Pleurage anserina).
